Automatic matches of the figure's words to Homo sapiens gene names (unchecked): CAP1, TPK1, ECE1, NRG1

Caption: Regulation of dimorphism in C. albicans by multiple signaling pathways. The Cph1-mediated MAPK pathway and the Efg1-mediated cAMP pathway are well-characterized signaling pathways in dimorphic regulation. In C. albicans, Ras1 is an important regulator of hyphal development and likely functions upstream of both pathways. In the cAMP-PKA pathway, two catalytic subunits or isoforms of PKA, Tpk1 and Tpk2, have differential effects on hyphal morphogenesis under different hypha-inducing conditions. The MAPK cascade includes Cst20 (PAK), Hst7 (MAPKK), Cek1 (MAPK), and the downstream transcription factor Cph1, which is a homolog of the S. cerevisiae transcription factor Ste12. Transcription of the hyphal regulator TEC1 is regulated by Efg1 and Cph2. Rim101 or Czf1 may function through Efg1 or act in parallel with Efg1. Tup1 is the negative regulator of the hyphal transition. Tup1, recruited by Rfg1, Nrg1, or Mig1, and Rbf1 are also implicated in dimorphic transitions. GlcNAc-inducible hexokinase, Hxk1, plays a negative role in hyphal development under certain conditions. Cell wall proteins (HWP1 and ECE1, etc., which are involved in adherence) are also regulated by Efg1. Transcription factors are shown in rectangular boxes.
Paper: Environmental Sensing and Signal Transduction Pathways Regulating Morphopathogenic Determinants of Candida albicans. Subhrajit Biswas, et al. Microbiol Mol Biol Rev. 2007 Jun;71(2):348-376. PMC1899878, F1
Pathway figure: Regulation of dimorphism in C
